Pathway figure: Biosynthesis of cannabinoids
Paper: The biosynthesis of the cannabinoids. M. Nazir Tahir, et al. J Cannabis Res. 2021;3:7. PMC7962319, F2

Caption: Biosynthesis of cannabinoids. a Proposed cannabinoid biosynthetic pathway for Δ9-tetrahydrocannabinol (Δ9-THC), cannabidiol (CBD), and cannabichromene (CBC) including by-product formation (pentyl diacetic lactone (PDAL), hexanoyl triacetic acid lactone (HTAL), and olivetol shown in the dotted box) and highlighting the chemical conversion of CBD into THC, long thought to be the source of THC, but this conversion does not occur in vivo. b Synthesis of geranyl pyrophosphate (GPP) from dimethylallyl pyrophosphate (DMAPP) and isopentenyl pyrophosphate (IPP) catalyzed by geranyl pyrophosphate synthase
